Data on one enzyme class from the literature (BRENDA) (part 2 of 2)
Reaction: tritrans,heptacis-undecaprenyl diphosphooligosaccharide + [protein]-L-asparagine = tritrans,heptacis-undecaprenyl diphosphate + a glycoprotein with the oligosaccharide chain attached by N-beta-D-glycosyl linkage to protein L-asparagine
Natural substrates and products in Desulfovibrio desulfuricans: tritrans,heptacis-undecaprenyl diphosphooligosaccharide + [protein]-L-asparagine -> tritrans,heptacis-undecaprenyl diphosphate + [protein]-L-asparagine-oligosaccharide (product: a glycoprotein with the oligosaccharide chain attached by N-beta-D-glycosyl linkage to protein L-asparagine) [Ielmini 2011]
Substrates and products in Desulfovibrio desulfuricans: the recombinantly expressed PglB can transfer the Campylobacter jejuni heptasaccharide onto the model protein acceptor AcrA, PglBDd adds a single glycan chain to AcrA. PglBDd does not recognize the conventional bacterial glycosylation sequon consisting of the sequence D/E-X1-NNX2-S/T, where X1 and X2 are any amino acid except proline, and instead uses a different site for the attachment of the oligosaccharide than PglBCj from Campylobacter jejuni, PglBDd exhibits relaxed glycan specificity, being able to transfer mono- and polysaccharides to AcrA, overview [Ielmini 2011]; tritrans,heptacis-undecaprenyl diphosphooligosaccharide + [HmcA]-L-asparagine -> tritrans,heptacis-undecaprenyl diphosphate + [HmcA]-L-asparagine-oligosaccharide (a protein from Desulfovibrio gigas, N-glycosylation site is N261; product: a glycoprotein with the oligosaccharide chain attached by N-beta-D-glycosyl linkage to protein L-asparagine) [Ielmini 2011]; tritrans,heptacis-undecaprenyl diphosphooligosaccharide + [protein]-L-asparagine -> tritrans,heptacis-undecaprenyl diphosphate + [protein]-L-asparagine-oligosaccharide (PglBDd can transfer mono- and polysaccharides. LLO and AcrA and substrate glycosylation sites, overview. PglBDd does not require a negatively charged residue in the -2 position of the glycosylation sequon N-X-S/T; product: a glycoprotein with the oligosaccharide chain attached by N-beta-D-glycosyl linkage to protein L-asparagine) [Ielmini 2011]
Function in Desulfovibrio desulfuricans: evolution (in the delta proteobacteria Desulfovibrio sp., the PglB homologue is more closely related to eukaryotic and archaeal OTases than to its Campylobacter counterparts) [Ielmini 2011]
Subunits in Desulfovibrio desulfuricans: STT3 catalytic subunit sequence comparisons, overview [Ielmini 2011]
Cloning in Desulfovibrio desulfuricans: gene pglB, sequence comparisons and phylogenetic analysis, cloning and analysis of an operon that might encode all enzymes required for N-glycosylation in Desulfovibrio desulfuricans, functional expression of gene pglB in Eschericia coli [Ielmini 2011]
Natural substrates and products in Campylobacter jejuni NCTC 11168: PglB1 protein, but not PglB2, is able to transfer Campylobacter jejuni N-linked glycan onto an acceptor protein in Escherichia coli [Jervis 2010]; tritrans,heptacis-undecaprenyl diphosphooligosaccharide + [protein]-L-asparagine -> tritrans,heptacis-undecaprenyl diphosphate + [protein]-L-asparagine-oligosaccharide (product: a glycoprotein with the oligosaccharide chain attached by N-beta-D-glycosyl linkage to protein L-asparagine) [Jervis 2010]
Substrates and products in Campylobacter jejuni NCTC 11168: PglB-dependent N-glycosylation, structural analysis of in vitro-generated glycopeptides, overview [Jervis 2010]; tritrans,heptacis-undecaprenyl diphosphooligosaccharide + [protein]-L-asparagine -> tritrans,heptacis-undecaprenyl diphosphate + [protein]-L-asparagine-oligosaccharide (e.g. Campylobacter jejuni glycoprotein (Cj0114) contaiing four potential N-glycosylation sites; product: a glycoprotein with the oligosaccharide chain attached by N-beta-D-glycosyl linkage to protein L-asparagine) [Jervis 2010]
Natural substrates and products in Helicobacter pullorum NCTC 12824: PglB1 protein, but not PglB2, is able to transfer Campylobacter jejuni N-linked glycan onto an acceptor protein in Escherichia coli [Jervis 2010]; tritrans,heptacis-undecaprenyl diphosphooligosaccharide + [protein]-L-asparagine -> tritrans,heptacis-undecaprenyl diphosphate + [protein]-L-asparagine-oligosaccharide (product: a glycoprotein with the oligosaccharide chain attached by N-beta-D-glycosyl linkage to protein L-asparagine) [Jervis 2010]
Substrates and products in Helicobacter pullorum NCTC 12824: PglB1-dependent N glycosylation with a linear pentasaccharide requiring an acidic residue at the -2 position of the N-glycosylation sequon, structural analysis of in vitro-generated glycopeptides, overview [Jervis 2010]; tritrans,heptacis-undecaprenyl diphosphooligosaccharide + [protein]-L-asparagine -> tritrans,heptacis-undecaprenyl diphosphate + [protein]-L-asparagine-oligosaccharide (e.g. Campylobacter jejuni glycoprotein (Cj0114) contaiing four potential N-glycosylation sites; product: a glycoprotein with the oligosaccharide chain attached by N-beta-D-glycosyl linkage to protein L-asparagine) [Jervis 2010]

Enzyme: EC 2.4.99.19: undecaprenyl-diphosphooligosaccharide-protein glycotransferase.
Protein in Desulfovibrio desulfuricans: studied in [Ielmini 2011]
Names used in Desulfovibrio desulfuricans: N-OTase [Ielmini 2011]; oligosaccharyltransferase [Ielmini 2011]; OTase [Ielmini 2011]; PglB [Ielmini 2011]
Protein in Campylobacter jejuni NCTC 11168: single gene pglB [Jervis 2010]
Protein in Helicobacter pullorum NCTC 12824: the organism contains two unrelated pglB genes, pglB1 and pglB2, neither of which is located within a larger locus involved in protein glycosylation [Jervis 2010]
Protein in Campylobacter jejuni RM1221: pglB (Q5HTX9) (gene pglB) [Maita 2010]
Protein in Campylobacter lari RM2100: pglB (B9KDD4) [Mohanty 2020]

References:
[Jervis 2010] Jervis, A.J.; Langdon. R.; Hitchen, P.; Lawson, A.J.; Wood, A.; Fothergill, J.L.; Morris, H.R.; Dell, A.; Wren, B.; Linton, D. Characterization of N-linked protein glycosylation in Helicobacter pullorum (2010), J. Bacteriol., 192, 5228-5236.
[Maita 2010] Maita, N.; Nyirenda, J.; Igura, M.; Kamishikiryo, J.; Kohda, D. Comparative structural biology of eubacterial and archaeal oligosaccharyltransferases (2010), J. Biol. Chem., 285, 4941-4950.
[Ielmini 2011] Ielmini, M.V.; Feldman, M.F. Desulfovibrio desulfuricans PglB homolog possesses oligosaccharyltransferase activity with relaxed glycan specificity and distinct protein acceptor sequence requirements (2011), Glycobiology, 21, 734-742.
[Mohanty 2020] Mohanty, S.; Chaudhary, B.P.; Zoetewey, D. Structural insight into the mechanism of N-linked glycosylation by oligosaccharyltransferase (2020), Biomolecules, 10, 624 .